Caption: Fertility preservation (FP) decision-making pathway in young female cancer patients
Paper: Factors associated with the receipt of fertility preservation services along the decision-making pathway in young Canadian female cancer patients. Samantha Yee. J Assist Reprod Genet. 2016 Feb;33(2):265-280. PMC4759008, F1
Pathway figure: Fertility preservation (FP) decision-making pathway in young female cancer patients
